Pathway: 4-amino-4-deoxy-alpha-L-arabinose undecaprenyl phosphate biosynthesis
Organism: Escherichia fergusonii (strain ATCC 35469 / DSM 13698 / CCUG 18766 / IAM 14443 / JCM 21226 / LMG 7866 / NBRC 102419 / NCTC 12128 / CDC 0568-73)

Class: Glycolipid biosynthesis

Sub-pathway: 4-amino-4-deoxy-alpha-L-arabinose undecaprenyl phosphate from UDP-4-deoxy-4-formamido-beta-L-arabinose and undecaprenyl phosphate
Step 1 of 2: Undecaprenyl-phosphate 4-deoxy-4-formamido-L-arabinose transferase, gene arnC (EFER_0915), UniProt B7LM77, EC 2.4.2.53
  UDP-4-deoxy-4-formamido-beta-L-arabinose + di-trans,octa-cis-undecaprenyl phosphate = 4-deoxy-4-formamido-alpha-L-arabinopyranosyl di-trans,octa-cis-undecaprenyl phosphate + UDP [RHEA:27722]
  Location: Cell inner membrane; Multi-pass membrane protein
  Evidence for the pathway: by sequence model
Step 2 of 2: Probable 4-deoxy-4-formamido-L-arabinose-phosphoundecaprenol deformylase ArnD, gene arnD (EFER_0913), UniProt B7LM75, EC 3.5.1.n3
  4-deoxy-4-formamido-alpha-L-arabinopyranosyl di-trans,octa-cis-undecaprenyl phosphate + H2O = 4-amino-4-deoxy-alpha-L-arabinopyranosyl di-trans,octa-cis-undecaprenyl phosphate + formate [RHEA:27734]
  Function: Catalyzes the deformylation of 4-deoxy-4-formamido-L-arabinose-phosphoundecaprenol to 4-amino-4-deoxy-L-arabinose-phosphoundecaprenol. The modified arabinose is attached to lipid A and is required for resistance to polymyxin and cationic antimicrobial peptides.
  Evidence for the pathway: by sequence model
